Organism: Saccharomyces cerevisiae S288C
Source: Saccharomyces Genome Database (part 3 of 3)

- HMX1 (YLR205C), Hmx1p: chromatin immunoprecipitation-chip, cellular response to heat
- ENT2 (YLR206W), epsin: chromatin immunoprecipitation-chip, cellular response to heat
- CPR6 (YLR216C), peptidylprolyl isomerase CPR6: chromatin immunoprecipitation-chip, cellular response to heat
- ERF2 (YLR246W), palmitoyltransferase ERF2: chromatin immunoprecipitation-chip, cellular response to heat
- IRC20 (YLR247C), E3 ubiquitin-protein ligase IRC20: chromatin immunoprecipitation-chip, cellular response to heat
- GSY2 (YLR258W), glycogen (starch) synthase GSY2: chromatin immunoprecipitation-chip, cellular response to heat
- HSP60 (YLR259C), chaperone ATPase HSP60: chromatin immunoprecipitation-chip, cellular response to heat
- YLR264C-A, uncharacterized protein: chromatin immunoprecipitation-chip, cellular response to heat
- CMG1 (YLR271W), Cmg1p: chromatin immunoprecipitation-chip, cellular response to heat
- MMS22 (YLR320W), Mms22p: chromatin immunoprecipitation-chip, cellular response to heat
- TMA10 (YLR327C), Tma10p: chromatin immunoprecipitation-chip, cellular response to heat
- YLR345W, bifunctional fructose-2,6-bisphosphate 2-phosphatase/6-phosphofructo-2-kinase: chromatin immunoprecipitation-chip, cellular response to heat
- ILV5 (YLR355C), ketol-acid reductoisomerase: chromatin immunoprecipitation-chip, cellular response to heat
- VID22 (YLR373C), Vid22p: chromatin immunoprecipitation-chip, cellular response to heat
- STP3 (YLR375W), Stp3p: chromatin immunoprecipitation-chip, cellular response to heat
- PSY3 (YLR376C), Psy3p: chromatin immunoprecipitation-chip, cellular response to heat
- SWC7 (YLR385C), Swc7p: chromatin immunoprecipitation-chip, cellular response to heat
- DUS3 (YLR401C), tRNA dihydrouridine synthase DUS3: chromatin immunoprecipitation-chip, cellular response to heat
- YLR415C, uncharacterized protein: chromatin immunoprecipitation-chip, cellular response to heat
- DIF1 (YLR437C), Dif1p: chromatin immunoprecipitation-chip, cellular response to heat
- LSM3 (YLR438C-A), U4/U6-U5 snRNP complex subunit LSM3: chromatin immunoprecipitation-chip, cellular response to heat
- CAR2 (YLR438W), ornithine-oxo-acid transaminase: chromatin immunoprecipitation-chip, cellular response to heat
- GMC2 (YLR445W), Gmc2p: chromatin immunoprecipitation-chip, cellular response to heat
- YLR466C-B: chromatin immunoprecipitation-chip, cellular response to heat
- TRM12 (YML005W), tRNA(Phe) (4-demethylwyosine(37)-C(7)) aminocarboxypropyltransferase: chromatin immunoprecipitation-chip, cellular response to heat
- RAD33 (YML011C), Rad33p: chromatin immunoprecipitation-chip, cellular response to heat
- ERV25 (YML012W), Erv25p: chromatin immunoprecipitation-chip, cellular response to heat
- UBX2 (YML013W), Ubx2p: chromatin immunoprecipitation-chip, cellular response to heat
- TAF11 (YML015C), TATA-binding protein-associated factor TAF11: chromatin immunoprecipitation-chip, cellular response to heat
- CVM2 (YML020W), Cvm2p: chromatin immunoprecipitation-chip, cellular response to heat
- YOX1 (YML027W), Yox1p: chromatin immunoprecipitation-chip, cellular response to heat
- TSA1 (YML028W), thioredoxin peroxidase TSA1: chromatin immunoprecipitation-chip, cellular response to heat
- RCF1 (YML030W), respiratory supercomplex assembly factor RCF1: chromatin immunoprecipitation-chip, cellular response to heat
- NDC1 (YML031W), Ndc1p: chromatin immunoprecipitation-chip, cellular response to heat
- RAD52 (YML032C), recombinase RAD52: chromatin immunoprecipitation-chip, cellular response to heat
- GSF2 (YML048W), Gsf2p: chromatin immunoprecipitation-chip, cellular response to heat
- SUR7 (YML052W), Sur7p: chromatin immunoprecipitation-chip, cellular response to heat
- YML053C, uncharacterized protein: chromatin immunoprecipitation-chip, cellular response to heat
- YML054C-A, uncharacterized protein: chromatin immunoprecipitation-chip, cellular response to heat
- YML082W, putative cystathionine gamma-synthase: chromatin immunoprecipitation-chip, cellular response to heat
- YML083C, uncharacterized protein: chromatin immunoprecipitation-chip, cellular response to heat
- UTP14 (YML093W), Utp14p: chromatin immunoprecipitation-chip, cellular response to heat
- VPS9 (YML097C), guanine nucleotide exchange factor VPS9: chromatin immunoprecipitation-chip, cellular response to heat
- ARG81 (YML099C), Arg81p: chromatin immunoprecipitation-chip, cellular response to heat
- YML100W-A, uncharacterized protein: chromatin immunoprecipitation-chip, cellular response to heat
- CUE4 (YML101C), Cue4p: chromatin immunoprecipitation-chip, cellular response to heat
- DAT1 (YML113W), Dat1p: chromatin immunoprecipitation-chip, cellular response to heat
- VAN1 (YML115C), Van1p: chromatin immunoprecipitation-chip, cellular response to heat
- NGL3 (YML118W), 3'-5' poly(A) RNA exonuclease: chromatin immunoprecipitation-chip, cellular response to heat
- PGA3 (YML125C), cytochrome-b5 reductase: chromatin immunoprecipitation-chip, cellular response to heat
- ERG13 (YML126C), hydroxymethylglutaryl-CoA synthase: chromatin immunoprecipitation-chip, cellular response to heat
- RSC9 (YML127W), Rsc9p: chromatin immunoprecipitation-chip, cellular response to heat
- TAF4 (YMR005W), Taf4p: chromatin immunoprecipitation-chip, cellular response to heat
- ADI1 (YMR009W), acireductone dioxygenase (Ni2+-requiring): chromatin immunoprecipitation-chip, cellular response to heat
- ANY1 (YMR010W), Any1p: chromatin immunoprecipitation-chip, cellular response to heat
- SEC59 (YMR013C), dolichol kinase: chromatin immunoprecipitation-chip, cellular response to heat
- SPO20 (YMR017W), Spo20p: chromatin immunoprecipitation-chip, cellular response to heat
- CSI1 (YMR025W), Csi1p: chromatin immunoprecipitation-chip, cellular response to heat
- YMR027W, putative methyltransferase: chromatin immunoprecipitation-chip, cellular response to heat
- TAP42 (YMR028W), Tap42p: chromatin immunoprecipitation-chip, cellular response to heat
- YMR030W-A, uncharacterized protein: chromatin immunoprecipitation-chip, cellular response to heat
- AAC1 (YMR056C), ADP/ATP carrier protein AAC1: chromatin immunoprecipitation-chip, cellular response to heat
- FET3 (YMR058W), ferroxidase FET3: chromatin immunoprecipitation-chip, cellular response to heat
- RNA14 (YMR061W), cleavage polyadenylation factor subunit RNA14: chromatin immunoprecipitation-chip, cellular response to heat
- NAT4 (YMR069W), N-terminal L-serine N(alpha)-acetyltransferase NatD: chromatin immunoprecipitation-chip, cellular response to heat
- VPS20 (YMR077C), ESCRT-III subunit protein VPS20: chromatin immunoprecipitation-chip, cellular response to heat
- ADH3 (YMR083W), alcohol dehydrogenase ADH3: chromatin immunoprecipitation-chip, cellular response to heat
- SEG1 (YMR086W), Seg1p: chromatin immunoprecipitation-chip, cellular response to heat
- NCW1 (YMR122W-A), Ncw1p: chromatin immunoprecipitation-chip, cellular response to heat
- POM152 (YMR129W), Pom152p: chromatin immunoprecipitation-chip, cellular response to heat
- GID8 (YMR135C), glucose-induced degradation complex subunit GID8: chromatin immunoprecipitation-chip, cellular response to heat
- SWP1 (YMR149W), dolichyl-diphosphooligosaccharide-protein glycotransferase: chromatin immunoprecipitation-chip, cellular response to heat
- ATG16 (YMR159C), Atg16p: chromatin immunoprecipitation-chip, cellular response to heat
- CVM1 (YMR160W), Cvm1p: chromatin immunoprecipitation-chip, cellular response to heat
- RTP1 (YMR185W), Rtp1p: chromatin immunoprecipitation-chip, cellular response to heat
- HSC82 (YMR186W), Hsp90 family chaperone HSC82: chromatin immunoprecipitation-chip, cellular response to heat
- SGS1 (YMR190C), ATP-dependent DNA helicase SGS1: chromatin immunoprecipitation-chip, cellular response to heat
- SPG5 (YMR191W), Spg5p: chromatin immunoprecipitation-chip, cellular response to heat
- CLN1 (YMR199W), cyclin CLN1: chromatin immunoprecipitation-chip, cellular response to heat
- RAD14 (YMR201C), DNA repair protein RAD14: chromatin immunoprecipitation-chip, cellular response to heat
- TOM40 (YMR203W), TOM complex pore protein TOM40: chromatin immunoprecipitation-chip, cellular response to heat
- FMP42 (YMR221C), Fmp42p: chromatin immunoprecipitation-chip, cellular response to heat
- RNH1 (YMR234W), RNA-DNA hybrid ribonuclease: chromatin immunoprecipitation-chip, cellular response to heat
- YMR262W, putative endodeoxyribonuclease: chromatin immunoprecipitation-chip, cellular response to heat
- DSK2 (YMR276W), ubiquitin domain-containing protein DSK2: chromatin immunoprecipitation-chip, cellular response to heat
- FCP1 (YMR277W), protein serine/threonine phosphatase: chromatin immunoprecipitation-chip, cellular response to heat
- PRM15 (YMR278W), phosphoribomutase PRM15: chromatin immunoprecipitation-chip, cellular response to heat
- MRPL33 (YMR286W), mitochondrial 54S ribosomal protein uL30m MRPL33: chromatin immunoprecipitation-chip, cellular response to heat
- PRE5 (YMR314W), proteasome core particle subunit alpha 6: chromatin immunoprecipitation-chip, cellular response to heat
- SPO1 (YNL012W), putative carboxylic ester hydrolase: chromatin immunoprecipitation-chip, cellular response to heat
- HEF3 (YNL014W), translation elongation factor EF-3: chromatin immunoprecipitation-chip, cellular response to heat
- KTR5 (YNL029C), putative mannosyltransferase: chromatin immunoprecipitation-chip, cellular response to heat
- HHT2 (YNL031C), histone H3: chromatin immunoprecipitation-chip, cellular response to heat
- YNL033W, uncharacterized protein: chromatin immunoprecipitation-chip, cellular response to heat
- IDH1 (YNL037C), isocitrate dehydrogenase (NAD(+)) IDH1: chromatin immunoprecipitation-chip, cellular response to heat
- LAP2 (YNL045W), bifunctional aminopeptidase/epoxide hydrolase: chromatin immunoprecipitation-chip, cellular response to heat
- ALG11 (YNL048W), alpha-1,2-mannosyltransferase ALG11: chromatin immunoprecipitation-chip, cellular response to heat
- COX5A (YNL052W), cytochrome c oxidase subunit Va: chromatin immunoprecipitation-chip, cellular response to heat
- POR1 (YNL055C), porin POR1: chromatin immunoprecipitation-chip, cellular response to heat
- MLF3 (YNL074C), Mlf3p: chromatin immunoprecipitation-chip, cellular response to heat
- PHO23 (YNL097C), Pho23p: chromatin immunoprecipitation-chip, cellular response to heat
- PLS1 (YNL097C-B), Pls1p: chromatin immunoprecipitation-chip, cellular response to heat
- DMA2 (YNL116W), ubiquitin-conjugating protein DMA2: chromatin immunoprecipitation-chip, cellular response to heat
- MLS1 (YNL117W), malate synthase MLS1: chromatin immunoprecipitation-chip, cellular response to heat
- NCS2 (YNL119W), Ncs2p: chromatin immunoprecipitation-chip, cellular response to heat
- TOM70 (YNL121C), protein channel TOM70: chromatin immunoprecipitation-chip, cellular response to heat
- NAF1 (YNL124W), RNA-binding snoRNP assembly protein: chromatin immunoprecipitation-chip, cellular response to heat
- PGA2 (YNL149C), Pga2p: chromatin immunoprecipitation-chip, cellular response to heat
- YNL165W, uncharacterized protein: chromatin immunoprecipitation-chip, cellular response to heat
- NOP13 (YNL175C), Nop13p: chromatin immunoprecipitation-chip, cellular response to heat
- SWT21 (YNL187W), Swt21p: chromatin immunoprecipitation-chip, cellular response to heat
- RAP1 (YNL216W), DNA-binding transcription factor RAP1: chromatin immunoprecipitation-chip, cellular response to heat
- YNL234W, uncharacterized protein: chromatin immunoprecipitation-chip, cellular response to heat
- VPS75 (YNL246W), Vps75p: chromatin immunoprecipitation-chip, cellular response to heat
- GIS2 (YNL255C), mRNA-binding translational activator GIS2: chromatin immunoprecipitation-chip, cellular response to heat
- TOF1 (YNL273W), Tof1p: chromatin immunoprecipitation-chip, cellular response to heat
- GOR1 (YNL274C), glyoxylate reductase: chromatin immunoprecipitation-chip, cellular response to heat
- BOR1 (YNL275W), Bor1p: chromatin immunoprecipitation-chip, cellular response to heat
- PRM1 (YNL279W), pheromone-regulated protein PRM1: chromatin immunoprecipitation-chip, cellular response to heat
- CAF40 (YNL288W), CCR4-NOT core subunit CAF40: chromatin immunoprecipitation-chip, cellular response to heat
- MON2 (YNL297C), Mon2p: chromatin immunoprecipitation-chip, cellular response to heat
- TOS6 (YNL300W), Tos6p: chromatin immunoprecipitation-chip, cellular response to heat
- YPT11 (YNL304W), Rab family GTPase YPT11: chromatin immunoprecipitation-chip, cellular response to heat
- STB1 (YNL309W), Stb1p: chromatin immunoprecipitation-chip, cellular response to heat
- ATP11 (YNL315C), Atp11p: chromatin immunoprecipitation-chip, cellular response to heat
- PHA2 (YNL316C), prephenate dehydratase PHA2: chromatin immunoprecipitation-chip, cellular response to heat
- LEM3 (YNL323W), Lem3p: chromatin immunoprecipitation-chip, cellular response to heat
- FIG4 (YNL325C), phosphatidylinositol-3,5-bisphosphate 5-phosphatase: chromatin immunoprecipitation-chip, cellular response to heat
- PFA3 (YNL326C), palmitoyltransferase PFA3: chromatin immunoprecipitation-chip, cellular response to heat
- ATO2 (YNR002C), putative ammonium permease ATO2: chromatin immunoprecipitation-chip, cellular response to heat
- RPC34 (YNR003C), DNA-directed RNA polymerase III subunit C34: chromatin immunoprecipitation-chip, cellular response to heat
- YNR014W, uncharacterized protein: chromatin immunoprecipitation-chip, cellular response to heat
- SMM1 (YNR015W), tRNA-dihydrouridine(20) synthase (NAD(+)): chromatin immunoprecipitation-chip, cellular response to heat
- YNR021W, uncharacterized protein: chromatin immunoprecipitation-chip, cellular response to heat
- SEC12 (YNR026C), Sar family guanine nucleotide exchange factor SEC12: chromatin immunoprecipitation-chip, cellular response to heat
- HUB1 (YNR032C-A), ubiquitin-like protein HUB1: chromatin immunoprecipitation-chip, cellular response to heat
- RSM19 (YNR037C), mitochondrial 37S ribosomal protein uS19m RSM19: chromatin immunoprecipitation-chip, cellular response to heat
- DBP6 (YNR038W), putative ATP-dependent RNA helicase DBP6: chromatin immunoprecipitation-chip, cellular response to heat
- ZRG17 (YNR039C), Zn(2+) transporter ZRG17: chromatin immunoprecipitation-chip, cellular response to heat
- TRM112 (YNR046W), RNA methylation protein TRM112: chromatin immunoprecipitation-chip, cellular response to heat
- BIO5 (YNR056C), Bio5p: chromatin immunoprecipitation-chip, cellular response to heat
- BIO4 (YNR057C), dethiobiotin synthase: chromatin immunoprecipitation-chip, cellular response to heat
- PUL3 (YNR062C), Pul3p: chromatin immunoprecipitation-chip, cellular response to heat
- HXT17 (YNR072W), hexose transporter HXT17: chromatin immunoprecipitation-chip, cellular response to heat
- RPB11 (YOL005C), DNA-directed RNA polymerase II core subunit RPB11: chromatin immunoprecipitation-chip, cellular response to heat
- YOL038C-A, uncharacterized protein: chromatin immunoprecipitation-chip, cellular response to heat
- NTG2 (YOL043C), bifunctional N-glycosylase/AP lyase NTG2: chromatin immunoprecipitation-chip, cellular response to heat
- MAM3 (YOL060C), Mam3p: chromatin immunoprecipitation-chip, cellular response to heat
- PRS5 (YOL061W), ribose phosphate diphosphokinase subunit PRS5: chromatin immunoprecipitation-chip, cellular response to heat
- RTG1 (YOL067C), Rtg1p: chromatin immunoprecipitation-chip, cellular response to heat
- HST1 (YOL068C), histone deacetylase HST1: chromatin immunoprecipitation-chip, cellular response to heat
- NUF2 (YOL069W), kinetochore-associated Ndc80 complex subunit NUF2: chromatin immunoprecipitation-chip, cellular response to heat
- YOL075C, uncharacterized protein: chromatin immunoprecipitation-chip, cellular response to heat
- MSN1 (YOL116W), Msn1p: chromatin immunoprecipitation-chip, cellular response to heat
- SMF1 (YOL122C), divalent metal ion transporter SMF1: chromatin immunoprecipitation-chip, cellular response to heat
- TRM13 (YOL125W), tRNA:m4X modification enzyme: chromatin immunoprecipitation-chip, cellular response to heat
- RPL25 (YOL127W), 60S ribosomal protein uL23 RPL25: chromatin immunoprecipitation-chip, cellular response to heat
- RRP40 (YOL142W), exosome non-catalytic core subunit RRP40: chromatin immunoprecipitation-chip, cellular response to heat
- PEX11 (YOL147C), Pex11p: chromatin immunoprecipitation-chip, cellular response to heat
- YOL166W-A, uncharacterized protein: chromatin immunoprecipitation-chip, cellular response to heat
- TIR4 (YOR009W), Tir4p: chromatin immunoprecipitation-chip, cellular response to heat
- AUS1 (YOR011W), ATP-binding cassette sterol transporter AUS1: chromatin immunoprecipitation-chip, cellular response to heat
- YOR012W, uncharacterized protein: chromatin immunoprecipitation-chip, cellular response to heat
- AHC1 (YOR023C), Ahc1p: chromatin immunoprecipitation-chip, cellular response to heat
- HST3 (YOR025W), NAD-dependent histone deacetylase HST3: chromatin immunoprecipitation-chip, cellular response to heat
- HMS1 (YOR032C), Hms1p: chromatin immunoprecipitation-chip, cellular response to heat
- CKA2 (YOR061W), casein kinase 2 catalytic subunit CKA2: chromatin immunoprecipitation-chip, cellular response to heat
- VAM10 (YOR068C), Vam10p: chromatin immunoprecipitation-chip, cellular response to heat
- ATX2 (YOR079C), Mn(2+) transporter ATX2: chromatin immunoprecipitation-chip, cellular response to heat
- LPX1 (YOR084W), triglyceride lipase: chromatin immunoprecipitation-chip, cellular response to heat
- RAS1 (YOR101W), Ras family GTPase RAS1: chromatin immunoprecipitation-chip, cellular response to heat
- ORT1 (YOR130C), Ort1p: chromatin immunoprecipitation-chip, cellular response to heat
- EFT1 (YOR133W), elongation factor 2: chromatin immunoprecipitation-chip, cellular response to heat
- IDH2 (YOR136W), isocitrate dehydrogenase (NAD(+)) IDH2: chromatin immunoprecipitation-chip, cellular response to heat
- YOR161C-C, uncharacterized protein: chromatin immunoprecipitation-chip, cellular response to heat
- ALE1 (YOR175C), lysophospholipid acyltransferase: chromatin immunoprecipitation-chip, cellular response to heat
- SYC1 (YOR179C), cleavage polyadenylation factor subunit SYC1: chromatin immunoprecipitation-chip, cellular response to heat
- LIP5 (YOR196C), lipoate synthase: chromatin immunoprecipitation-chip, cellular response to heat
- DED1 (YOR204W), DEAD-box ATP-dependent RNA helicase DED1: chromatin immunoprecipitation-chip, cellular response to heat
- ISU2 (YOR226C), putative iron-binding protein ISU2: chromatin immunoprecipitation-chip, cellular response to heat
- WTM1 (YOR230W), transcriptional modulator: chromatin immunoprecipitation-chip, cellular response to heat
- RPL33B (YOR234C), 60S ribosomal protein eL33 RPL33B: chromatin immunoprecipitation-chip, cellular response to heat
- ENV9 (YOR246C), Env9p: chromatin immunoprecipitation-chip, cellular response to heat
- RPT4 (YOR259C), proteasome regulatory particle base subunit RPT4: chromatin immunoprecipitation-chip, cellular response to heat
- PAC1 (YOR269W), Pac1p: chromatin immunoprecipitation-chip, cellular response to heat
- TPO4 (YOR273C), Tpo4p: chromatin immunoprecipitation-chip, cellular response to heat
- MBF1 (YOR298C-A), multiprotein-bridging factor 1: chromatin immunoprecipitation-chip, cellular response to heat
- MCH5 (YOR306C), riboflavin transporter: chromatin immunoprecipitation-chip, cellular response to heat
- MIP1 (YOR330C), DNA-directed DNA polymerase gamma MIP1: chromatin immunoprecipitation-chip, cellular response to heat
- VMA4 (YOR332W), H(+)-transporting V1 sector ATPase subunit E: chromatin immunoprecipitation-chip, cellular response to heat
- CIN1 (YOR349W), Cin1p: chromatin immunoprecipitation-chip, cellular response to heat
- AMF1 (YOR378W), Amf1p: chromatin immunoprecipitation-chip, cellular response to heat
- YOR394C-A, uncharacterized protein: chromatin immunoprecipitation-chip, cellular response to heat
- YRF1-8 (YOR396W), Y' element ATP-dependent helicase protein 1 copy 8: chromatin immunoprecipitation-chip, cellular response to heat
- NCR1 (YPL006W), sphingolipid transporter: chromatin immunoprecipitation-chip, cellular response to heat
- TAF3 (YPL011C), Taf3p: chromatin immunoprecipitation-chip, cellular response to heat
- CIP1 (YPL014W), Cip1p: chromatin immunoprecipitation-chip, cellular response to heat
- VTC3 (YPL019C), vacuolar transporter chaperone: chromatin immunoprecipitation-chip, cellular response to heat
- RMI1 (YPL024W), Rmi1p: chromatin immunoprecipitation-chip, cellular response to heat
- ERG10 (YPL028W), acetyl-CoA C-acetyltransferase: chromatin immunoprecipitation-chip, cellular response to heat
- PHO85 (YPL031C), cyclin-dependent serine/threonine-protein kinase PHO85: chromatin immunoprecipitation-chip, cellular response to heat
- EGD1 (YPL037C), Egd1p: chromatin immunoprecipitation-chip, cellular response to heat
- YPL038W-A, uncharacterized protein: chromatin immunoprecipitation-chip, cellular response to heat
- CAM1 (YPL048W), translation elongation factor EF1B gamma: chromatin immunoprecipitation-chip, cellular response to heat
- DIG1 (YPL049C), Dig1p: chromatin immunoprecipitation-chip, cellular response to heat
- LGE1 (YPL055C), Lge1p: chromatin immunoprecipitation-chip, cellular response to heat
- PDR12 (YPL058C), ATP-binding cassette multidrug transporter PDR12: chromatin immunoprecipitation-chip, cellular response to heat
- RPS6A (YPL090C), 40S ribosomal protein eS6 RPS6A: chromatin immunoprecipitation-chip, cellular response to heat
- MSY1 (YPL097W), tyrosine--tRNA ligase MSY1: chromatin immunoprecipitation-chip, cellular response to heat
- MGR2 (YPL098C), Mgr2p: chromatin immunoprecipitation-chip, cellular response to heat
- ISU1 (YPL135W), iron-binding protein ISU1: chromatin immunoprecipitation-chip, cellular response to heat
- RPL33A (YPL143W), 60S ribosomal protein eL33 RPL33A: chromatin immunoprecipitation-chip, cellular response to heat
- POC4 (YPL144W), Poc4p: chromatin immunoprecipitation-chip, cellular response to heat
- RAD53 (YPL153C), serine/threonine/tyrosine protein kinase RAD53: chromatin immunoprecipitation-chip, cellular response to heat
- KIP2 (YPL155C), Kip2p: chromatin immunoprecipitation-chip, cellular response to heat
- MRPL40 (YPL173W), mitochondrial 54S ribosomal protein uL24m MRPL40: chromatin immunoprecipitation-chip, cellular response to heat
- TPK2 (YPL203W), cAMP-dependent protein kinase catalytic subunit TPK2: chromatin immunoprecipitation-chip, cellular response to heat
- FAS2 (YPL231W), trifunctional fatty acid synthase subunit FAS2: chromatin immunoprecipitation-chip, cellular response to heat
- YAR1 (YPL239W), Yar1p: chromatin immunoprecipitation-chip, cellular response to heat
- YPL245W, nuclease-helicase domain-containing protein: chromatin immunoprecipitation-chip, cellular response to heat
- RBD2 (YPL246C), putative rhomboid protease RBD2: chromatin immunoprecipitation-chip, cellular response to heat
- YPL247C, uncharacterized protein: chromatin immunoprecipitation-chip, cellular response to heat
- GAL4 (YPL248C), galactose-responsive transcription factor GAL4: chromatin immunoprecipitation-chip, cellular response to heat
- CLN2 (YPL256C), cyclin CLN2: chromatin immunoprecipitation-chip, cellular response to heat
- PBI1 (YPL272C), Pbi1p: chromatin immunoprecipitation-chip, cellular response to heat
- HAA1 (YPR008W), Haa1p: chromatin immunoprecipitation-chip, cellular response to heat
- CSR2 (YPR030W), Csr2p: chromatin immunoprecipitation-chip, cellular response to heat
- TIP41 (YPR040W), Tip41p: chromatin immunoprecipitation-chip, cellular response to heat
- THP3 (YPR045C), Thp3p: chromatin immunoprecipitation-chip, cellular response to heat
- MCM16 (YPR046W), Mcm16p: chromatin immunoprecipitation-chip, cellular response to heat
- TFB4 (YPR056W), TFIIH/NER complex subunit TFB4: chromatin immunoprecipitation-chip, cellular response to heat
- ARO7 (YPR060C), chorismate mutase ARO7: chromatin immunoprecipitation-chip, cellular response to heat
- SUA7 (YPR086W), transcription factor SUA7: chromatin immunoprecipitation-chip, cellular response to heat
- YPR089W, uncharacterized protein: chromatin immunoprecipitation-chip, cellular response to heat
- YTH1 (YPR107C), cleavage polyadenylation factor RNA-binding subunit YTH1: chromatin immunoprecipitation-chip, cellular response to heat
- DBF20 (YPR111W), serine/threonine-protein kinase DBF20: chromatin immunoprecipitation-chip, cellular response to heat
- KAR3 (YPR141C), Kar3p: chromatin immunoprecipitation-chip, cellular response to heat
- YPR159C-A, uncharacterized protein: chromatin immunoprecipitation-chip, cellular response to heat
- MRP2 (YPR166C), mitochondrial 37S ribosomal protein uS14m MRP2: chromatin immunoprecipitation-chip, cellular response to heat
- JIP5 (YPR169W), Jip5p: chromatin immunoprecipitation-chip, cellular response to heat
- HDA3 (YPR179C), Hda3p: chromatin immunoprecipitation-chip, cellular response to heat
- AOS1 (YPR180W), E1 ubiquitin-activating protein AOS1: chromatin immunoprecipitation-chip, cellular response to heat
- SMX3 (YPR182W), mRNA splicing protein SMX3: chromatin immunoprecipitation-chip, cellular response to heat
- DPM1 (YPR183W), dolichyl-phosphate beta-D-mannosyltransferase: chromatin immunoprecipitation-chip, cellular response to heat
- GDB1 (YPR184W), bifunctional 4-alpha-glucanotransferase/amylo-alpha-1,6-glucosidase: chromatin immunoprecipitation-chip, cellular response to heat
- SKI3 (YPR189W), SKI complex subunit tetratricopeptide repeat protein SKI3: chromatin immunoprecipitation-chip, cellular response to heat
- YPR202W, uncharacterized protein: chromatin immunoprecipitation-chip, cellular response to heat
- YPR204W, Y' element ATP-dependent helicase: chromatin immunoprecipitation-chip, cellular response to heat

Regulator: MED4
Regulator gene: YOR174W, Med4p
